TP63 (tumor protein p63)
Homo sapiens, CollecTRI

Content: signed transcription factor to target gene interactions collected from curated and text-mined resources

Activated targets (22):
- PERP (p53 apoptosis effector related to PMP22): ExTRI, Pavlidis2021, SIGNOR; PMID 15797384, 15970683, 21965674
- PMAIP1 (phorbol-12-myristate-13-acetate-induced protein 1): NTNU curated; PMID 24117128
- JAG2 (jagged canonical Notch ligand 2): ExTRI, NTNU curated; PMID 11641404
- SFN (stratifin): DoRothEA-A, ExTRI, HTRI, NTNU curated; PMID 12640112, 17404570
- GATA3 (GATA binding protein 3): ExTRI, NTNU curated; PMID 17632082, 19719829
- TCF4 (transcription factor 4): TRRUST; PMID 22232078
- JAG1 (jagged canonical Notch ligand 1): ExTRI, HTRI, NTNU curated; PMID 11641404, 23837456, 23863842
- APOD (apolipoprotein D): ExTRI, GEREDB; PMID 19001418
- RUNX1 (RUNX family transcription factor 1): ExTRI, NTNU curated; PMID 18275068
- VDR (vitamin D receptor): DoRothEA-A, ExTRI, HTRI, TRRUST; PMID 16462763, 17716971, 19622632, 22521434
- PRODH (proline dehydrogenase 1): ExTRI, NTNU curated; PMID 23861960
- SERPINB5 (serpin family B member 5): ExTRI, GEREDB; PMID 15466179, 15578720
- GDF15 (growth differentiation factor 15): ExTRI, NTNU curated; PMID 17637746
- PLEC (plectin): SIGNOR; PMID 28595999
- SUN1 (Sad1 and UNC84 domain containing 1): SIGNOR; PMID 28595999
- CDKN1A (cyclin dependent kinase inhibitor 1A): DoRothEA-A, ExTRI, GEREDB, HTRI, NTNU curated, TRRUST; PMID 10383130, 12374749, 12640112, 15790310, 15965232, 16007146, 16410722, 17404570, 17965458, 20123734, 21093383, 21480565 and 2 more
- CTNNB1 (catenin beta 1): ExTRI, NTNU curated; PMID 23837456
- TNFSF10 (TNF superfamily member 10): CytReg; PMID 27132513
- SYNE3 (spectrin repeat containing nuclear envelope family member 3): SIGNOR; PMID 28595999
- BAX (BCL2 associated X, apoptosis regulator): ExTRI, NTNU curated, TRRUST; PMID 16007146, 24117128
- SAMD9L (sterile alpha motif domain containing 9 like): ExTRI, NTNU curated; PMID 23019126
- FAS (Fas cell surface death receptor): ExTRI, NTNU curated; PMID 19615968

Repressed targets (11):
- CDC25A (cell division cycle 25A): ExTRI, NTNU curated; PMID 17001315
- CDK1 (cyclin dependent kinase 1): ExTRI, HTRI, NTNU curated; PMID 11593387, 19861536
- CDKN1C (cyclin dependent kinase inhibitor 1C): ExTRI, NTNU curated; PMID 16258268, 19089994
- CDKN2A (cyclin dependent kinase inhibitor 2A): ExTRI, HTRI, NTNU curated; PMID 19340300, 19554267, 19672307, 21093383, 8995628, 9151818
- CKS1B (CDC28 protein kinase regulatory subunit 1B): ExTRI, NTNU curated; PMID 17377499
- CKS2 (CDC28 protein kinase regulatory subunit 2): ExTRI, NTNU curated; PMID 17336302
- EGFR (epidermal growth factor receptor): ExTRI, GEREDB; PMID 11546792, 19597475, 22053213, 23837456
- FASN (fatty acid synthase): ExTRI, HTRI, NTNU curated; PMID 16582625, 19861536
- ID2 (inhibitor of DNA binding 2): ExTRI, TRRUST; PMID 21478550
- KLF4 (KLF transcription factor 4): DoRothEA-A, ExTRI, HTRI, NTNU curated, TRRUST; PMID 20972454
- YAP1 (Yes1 associated transcriptional regulator): ExTRI, NTNU curated; PMID 20729916

Targets with no sign in the literature, counted as activated by default (173):
- AACS: HTRI; PMID 17521434
- ABCB1 (ATP binding cassette subfamily B member 1): ExTRI; PMID 15634666
- ACOT11: ExTRI; PMID 9426609
- ACTB: ExTRI; PMID 9032395
- ADA: ExTRI, HTRI; PMID 16410722, 19861536
- AHCYL1: HTRI; PMID 17521434
- AHR: HTRI; PMID 17521434
- AKT1 (AKT serine/threonine kinase 1): ExTRI; PMID 21637289
- ALDH2: ExTRI; PMID 23863842
- ALOX12 (arachidonate 12-lipoxygenase, 12S type): ExTRI; PMID 19555433
- AQP3: ExTRI, NTNU curated; PMID 18194839
- AR: ExTRI; PMID 21303954
- ATM: ExTRI; PMID 20663147
- AVP: ExTRI; PMID 11382762
- AXL: ExTRI; PMID 23264849
- B4GALT1: HTRI; PMID 17521434
- BBC3: ExTRI, NTNU curated; PMID 21527555, 24117128
- BCL2: ExTRI; PMID 21527555
- BMAL1: HTRI; PMID 17521434
- BNC1: ExTRI; PMID 21741828
- BRCA1: TRRUST; PMID 24556685
- CARM1: ExTRI; PMID 23343772
- CASP1: ExTRI; PMID 16103071, 23703390
- CCDC28A (coiled-coil domain containing 28A): HTRI; PMID 17521434
- CCND3: HTRI; PMID 19861536
- CD44 (CD44 molecule (IN blood group)): ExTRI; PMID 17935121, 21930790
- CDC25C: HTRI; PMID 19861536
- CDH1: ExTRI; PMID 22777354, 23837456
- CDH3: ExTRI; PMID 18199584
- CDKN1B: ExTRI; PMID 19089994
- CFC1: ExTRI; PMID 11423969
- CHN1: HTRI; PMID 17521434
- CHUK: ExTRI; PMID 18633439
- CKAP5: ExTRI; PMID 16473849
- CLDN1 (claudin 1): ExTRI; PMID 18648642
- CLDN20: HTRI; PMID 17404570
- CRABP1: HTRI; PMID 17521434
- CSF1 (colony stimulating factor 1): HTRI; PMID 17521434
- CSF2: ExTRI; PMID 2196176, 2854202
- CSN2: ExTRI; PMID 22777354
- CTBP1: ExTRI; PMID 23343772
- DDB2: TRRUST; PMID 17984111
- DDR1 (discoidin domain receptor tyrosine kinase 1): HTRI; PMID 17521434
- DELEC1: ExTRI, TRRUST; PMID 21317427
- DES: ExTRI; PMID 17234757
- DHRS3: ExTRI; PMID 20543567
- DLX5: ExTRI; PMID 18326838
- DLX6: ExTRI, NTNU curated; PMID 18326838
- DYNC1H1: ExTRI; PMID 9032395
- EBP: ExTRI; PMID 22249251
- EEF1A2: ExTRI; PMID 9426609
- EPHA2 (EPH receptor A2): ExTRI, NTNU curated; PMID 11641774
- ERBB2: ExTRI; PMID 21127199
- EVPL: TRRUST; PMID 15988020
- FBXO32: HTRI; PMID 17521434
- FDXR: ExTRI, TRRUST; PMID 12370809
- FGFR3: ExTRI; PMID 20298673
- FLOT2: ExTRI; PMID 18296650
- FLT1: ExTRI; PMID 20422012
- GADD45A: ExTRI; PMID 9032395, 9405685
- GLS2: ExTRI; PMID 23574722
- GPR158: HTRI; PMID 17521434
- GRB10 (growth factor receptor bound protein 10): HTRI; PMID 17521434
- H2AZ1: ExTRI; PMID 23324337
- HBP1: ExTRI; PMID 20523354
- HES1: ExTRI; PMID 16618808
- HGF: ExTRI; PMID 22521434
- HLA-DQB1: ExTRI; PMID 9426609
- hsa-miR-155-5p: ExTRI; PMID 22797073
- HSF2: HTRI; PMID 17521434
- HSPA4: ExTRI; PMID 15705872
- ID3: ExTRI; PMID 19267405
- IFNG: ExTRI; PMID 8551218
- IGF1R: ExTRI; PMID 16181796
- IGFBP2: ExTRI; PMID 9032395
- IGFBP3: ExTRI; PMID 15713654, 15781645
- IGFBP7: ExTRI; PMID 24145187
- IL12A: ExTRI; PMID 11254706, 11602633, 12517966, 24224652, 8551218
- IL12B: ExTRI; PMID 10352297, 11254706, 11449355, 12417340, 14688340, 15251981, 15270850, 15482860, 17635610, 19554267
- IL13: ExTRI; PMID 9616381
- IL16: ExTRI; PMID 19100623
- IL17A: ExTRI; PMID 24613343
- IL1A: ExTRI; PMID 21151771
- IL2: ExTRI; PMID 2196176, 9032395
- IL2RB: ExTRI; PMID 11602633
- IL6: CytReg, ExTRI; PMID 23071313, 27132513, 8258457
- IL7: ExTRI; PMID 24224652
- INS: ExTRI; PMID 15001545
- INSR: ExTRI; PMID 16181796
- IREB2: HTRI; PMID 17521434
- ITCH: ExTRI; PMID 16908849
- KLF12 (KLF transcription factor 12): HTRI; PMID 17521434
- KMT5A: ExTRI; PMID 22117221
- KRT14: ExTRI; PMID 16324689, 17159913, 19461998, 22577164
- KRT5: ExTRI; PMID 15750631, 17626181, 18927586, 19461998
- LGALS1: ExTRI; PMID 8811088
- LRMDA: HTRI; PMID 17521434
- LYN (LYN proto-oncogene, Src family tyrosine kinase): ExTRI; PMID 1508184
- MARK3: HTRI; PMID 17521434
- MCCC1: HTRI; PMID 17521434
- MDM2: ExTRI; PMID 11714701, 12374749, 9405685
- ME3: HTRI; PMID 17521434
- MFGE8: ExTRI; PMID 17637751, 21127199
- MGMT: ExTRI; PMID 16247226
- MMP2: ExTRI; PMID 19267405
- MRPL41: ExTRI; PMID 12374749
- MRPL42: HTRI; PMID 17521434
- MXD3: HTRI; PMID 17521434
- NAPA: HTRI; PMID 17521434
- NFYA: ExTRI; PMID 16645595
- NHERF2: ExTRI; PMID 9032395
- NOS2: ExTRI; PMID 21129360
- NOTCH1: ExTRI; PMID 20442293, 20950370
- NOTCH2NLA: HTRI; PMID 17521434
- NQO1: ExTRI; PMID 22249251
- NR3C1: HTRI; PMID 17521434
- OGG1: ExTRI; PMID 17399686
- PJA2 (praja ring finger ubiquitin ligase 2): HTRI; PMID 17521434
- POF1B: HTRI; PMID 17521434
- POLD2: HTRI; PMID 19861536
- POLI: ExTRI; PMID 21741828
- PPARA: DoRothEA-A, HTRI, TRRUST; PMID 19458633
- PTEN: ExTRI; PMID 21637289
- PTGS2: ExTRI, NTNU curated; PMID 21150337
- RBL2: ExTRI; PMID 21511729
- RGS20 (regulator of G protein signaling 20): HTRI; PMID 17521434
- RNGTT: HTRI; PMID 17521434
- S100A2: ExTRI, NTNU curated; PMID 16449968
- SATB1: ExTRI; PMID 21930775
- SENP2: ExTRI; PMID 18023281
- SERPINF1: ExTRI; PMID 15856012
- SGIP1 (SH3GL interacting endocytic adaptor 1): ExTRI; PMID 3025015
- SHH: ExTRI; PMID 17050669
- SHQ1 (SHQ1, H/ACA ribonucleoprotein assembly factor): HTRI; PMID 17521434
- SKP2: ExTRI; PMID 21511729
- SLC22A4: HTRI; PMID 17521434
- SLC38A4: HTRI; PMID 17521434
- SMARCA1: ExTRI; PMID 9032395
- SMARCA4: ExTRI; PMID 23449535
- SMARCD3: TRRUST; PMID 15988020
- SPATA18: ExTRI; PMID 21300779
- SPPL2A: HTRI; PMID 17521434
- STAT6: HTRI; PMID 17521434
- STXBP1: ExTRI; PMID 9083043
- SULT1E1: ExTRI; PMID 12757742
- SYN3: HTRI; PMID 17521434
- TADA3: HTRI; PMID 17521434
- TBX20: HTRI; PMID 17521434
- TBXA2R: ExTRI; PMID 23343772
- TERT: ExTRI; PMID 15750631, 22496369
- THOP1: ExTRI; PMID 21436470
- TNF: ExTRI; PMID 21933882, 23071313
- TNFSF4 (TNF superfamily member 4): ExTRI; PMID 1996093
- TP53: ExTRI; PMID 11382762, 14576823, 19861536, 20442293, 22117221
- TP53BP2: ExTRI; PMID 24127607
- TP63: ExTRI; PMID 16331262, 16410722, 16516862, 16581802, 17036050, 17637751, 18198175, 18615589, 19390658, 19858204, 20052674, 20442293 and 9 more
- TP73: ExTRI; PMID 21293058, 21436470
- TPRG1: ExTRI; PMID 18256694
- TRAF4: ExTRI; PMID 18087216
- TTC39A: HTRI; PMID 17521434
- TUBB3: ExTRI; PMID 23251711
- VEGFA: ExTRI, GEREDB, NTNU curated; PMID 11971180
- VIM: ExTRI; PMID 22777354
- WFDC12: HTRI; PMID 17521434
- WIPF1: HTRI; PMID 17521434
- WNT4: ExTRI; PMID 16343436
- WWP1: ExTRI; PMID 18806757, 20951678
- XPC (XPC complex subunit, DNA damage recognition and repair factor): TRRUST; PMID 17984111
- YBX1: ExTRI; PMID 9426609
- YTHDF3: HTRI; PMID 17521434
- ZNF541: HTRI; PMID 17521434
- ZNF750: ExTRI, TRRUST; PMID 22364861, 22922031
- ZNRF2: HTRI; PMID 17521434
